RCC1: pathway-derived functional interactions
Reactome functional interaction network. Organism: Homo sapiens.

RCC1 acts on [activation, catalysis] RAN.
RCC1 acts on [activation] KPNA2, KPNB1, NUTF2.
RCC1 is acted on by [expression control] CTCF, E2F4, RAD21.